A KEGG ortholog group

Pathways:
  Homologous recombination (map03440)

Functional classification:
  KEGG Orthology (KO) > Brite Hierarchies > Protein families: genetic information processing > DNA repair and recombination proteins
  DNA repair and recombination proteins > Eukaryotic type > DSBR (double strand breaks repair) > HR (homologous recombination) > Rad52 family proteins

This ortholog is DNA repair protein RAD59.
KEGG ortholog K10959
Symbol: RAD59

Genes in model organisms:
  Saccharomyces cerevisiae (budding yeast): RAD59

References:
  Pannunzio NR et al. Rad59 regulates association of Rad52 with DNA double-strand breaks. Microbiologyopen 1:285-97 (2012) doi:10.1002/mbo3.31
  Petukhova G et al. Single strand DNA binding and annealing activities in the yeast recombination factor Rad59. J Biol Chem 274:33839-42 (1999) doi:10.1074/jbc.274.48.33839
